Reaction: ATP + Arg-Pro-Arg-Thr-Ser-Ser-Leu <-> ADP + Arg-Pro-Arg-Thr-Ser-Ser-phosphate-Leu (SABIO-RK)

Homo sapiens: non-specific serine/threonine protein kinase (EC 2.7.11.1).
  ATP + Arg-Pro-Arg-Thr-Ser-Ser-Leu => Arg-Pro-Arg-Thr-Ser-Ser-phosphate-Leu + ADP; rate law Michaelis-Menten; recombinant; pH 7.5, 30 °C; concentration(Arg-Pro-Arg-Thr-Ser-Ser-Leu) 0 to 3e-05 M, concentration(unknown compound) 3.333e-09 M s^-1, Vmax 4.633e-06 mol s^-1 g^-1, Km(Arg-Pro-Arg-Thr-Ser-Ser-Leu) 8e-06 M, concentration(ATP) 0.0001 M